trilostane
Pimephales promelas, Comparative Toxicogenomics Database, MeSH C009954

Trilostane affects the expression of mRNA:
- CYP19A1A, FSHR (PMID 25564424)
